L 685458
Homo sapiens, Comparative Toxicogenomics Database, MeSH C410009

L 685458 results in decreased expression of protein:
- HES1 (PMID 25061499)

Interactions in context:
- L 685458 inhibits the reaction [APP protein modified form results in increased expression of ALOX5A protein] (PMID 28721267)
- L 685458 inhibits the reaction [APP protein modified form results in increased activity of CASP1 protein] (PMID 28721267)
- L 685458 inhibits the reaction [APP protein modified form results in increased activity of CASP3 protein] (PMID 28721267)
- L 685458 inhibits the reaction [APP protein modified form results in increased expression of PTGS2 protein] (PMID 28721267)
- L 685458 inhibits the reaction [APP protein modified form results in increased phosphorylation of RELA protein] (PMID 28721267)
- L 685458 inhibits the reaction [APP protein modified form results in increased secretion of 12-Hydroxy-5,8,10,14-eicosatetraenoic Acid] (PMID 28721267)
- L 685458 inhibits the reaction [APP protein modified form results in increased secretion of 15-hydroxy-5,8,11,13-eicosatetraenoic acid] (PMID 28721267)
- L 685458 inhibits the reaction [APP protein modified form results in increased secretion of 5-hydroxy-6,8,11,14-eicosatetraenoic acid] (PMID 28721267)
- L 685458 inhibits the reaction [APP protein modified form results in increased secretion of Dinoprostone] (PMID 28721267)
- L 685458 inhibits the reaction [APP protein modified form results in increased secretion of Prostaglandin D2] (PMID 28721267)
- L 685458 inhibits the reaction [Sevoflurane results in increased cleavage of CASP3 protein] (PMID 19433662)
- 2-(2-(3,5-difluorophenyl)-2-hydroxyacetamido)-N-(3-methyl-4-oxo-4,5-dihydro-3H-benzo(d)(1,2)diazepin-5-yl)propanamide inhibits the reaction [L 685458 binds to HM13 protein] (PMID 17932033)
- L 685458 binds to and results in decreased activity of HM13 protein (PMID 17932033)
- sulindac sulfide inhibits the reaction [L 685458 binds to HM13 protein] (PMID 17932033)
- L 685458 inhibits the reaction [monophosphoryl lipid A promotes the reaction [saponin QA-21V1 results in increased expression of NOTCH1 mRNA]] (PMID 32679256)
- L 685458 inhibits the reaction [saponin QA-21V1 promotes the reaction [monophosphoryl lipid A results in increased expression of NOTCH1 mRNA]] (PMID 32679256)

Effects on cell and tissue processes:
- L 685458 inhibits the reaction [APP protein modified form results in decreased cellular metabolic process], in Neurons, Cell Line, Tumor (PMID 28721267)
- L 685458 affects negative regulation of Notch signaling pathway, in HeLa Cells (PMID 25061499)
- L 685458 affects negative regulation of Notch signaling pathway, in Cervix Uteri, Cell Line, Tumor (PMID 25061499)
